L(+)-tartrate dehydratase
EC 4.2.1.32
Class: Lyases > Carbon-oxygen lyases > Hydro-lyases
Systematic name: (R,R)-tartrate hydro-lyase (oxaloacetate-forming)
Also called: tartrate dehydratase; tartaric acid dehydrase; L-tartrate dehydratase; L-(+)-tartaric acid dehydratase; (R,R)-tartrate hydro-lyase

## Reaction
* (R,R)-tartrate = oxaloacetate + H2O

## Reactions in KEGG
* (R,R)-Tartaric acid <=> Oxaloacetate + H2O (R00339)

## Substrates
* (R,R)-tartrate

## Products
* oxaloacetate; H2O

## Pathways
* Glyoxylate and dicarboxylate metabolism (map00630)
* Metabolic pathways (map01100)

## Comment
* The enzyme exists in an inactive low-molecular-mass form, which is converted into active enzyme in the presence of Fe2+ and thiol. cf. EC 4.2.1.81 D(-)-tartrate dehydratase.

## Orthologs
* L(+)-tartrate dehydratase alpha subunit (ttdA, K03779): E. coli ttdA
* L(+)-tartrate dehydratase beta subunit (ttdB, K03780): E. coli ttdB

## History
* EC 4.2.1.32 created 1972, modified 1986

## References
* HURLBERT RE and JAKOBY WB. TARTARIC ACID METABOLISM. I. SUBUNITS OF L(+)-TARTARIC ACID DEHYDRASE. J Biol Chem 240:2772-7 (1965) PMID:14342293
